A compound

[Properties]
* Formula: C16H27NO5
* Exact mass: 313.1889
* Mol weight: 313.39

[Classification]
* Phytochemical compounds > Alkaloids > Alkaloids derived from ornithine > Pyrrolizidine alkaloids

Name of this compound: Heliotrine
KEGG compound C10324
Also called: 9-Heliotrylheliotridine

[Cross-references]
* CAS: 303-33-3
* PubChem: 12510
* ChEBI: 5643
* KNApSAcK: C00002090
* J-GLOBAL: J4.476H
